Insulin signaling
Organism: Caenorhabditis elegans
Source: Armingol 2022

Ligand -> receptor pairs (+ joins subunits):
1. daf-28 -> daf-2 (secreted; ILP to IGFR; literature supported)
2. ins-1 -> daf-2 (secreted; ILP to IGFR; literature supported)
3. ins-6 -> daf-2 (secreted; ILP to IGFR; literature supported)
4. ins-7 -> daf-2 (secreted; ILP to IGFR; literature supported)
5. ins-18 -> daf-2 (secreted; ILP to IGFR; literature supported)
6. ins-2 -> daf-2 (secreted; ILP to IGFR; literature supported)
7. ins-3 -> daf-2 (secreted; ILP to IGFR; literature supported)
8. ins-4 -> daf-2 (secreted; ILP to IGFR; literature supported)
9. ins-5 -> daf-2 (secreted; ILP to IGFR; literature supported)
10. ins-8 -> daf-2 (secreted; ILP to IGFR; literature supported)
11. ins-9 -> daf-2 (secreted; ILP to IGFR; literature supported)
12. ins-10 -> daf-2 (secreted; ILP to IGFR; literature supported)
13. ins-11 -> daf-2 (secreted; ILP to IGFR; literature supported)
14. ins-12 -> daf-2 (secreted; ILP to IGFR; literature supported)
15. ins-13 -> daf-2 (secreted; ILP to IGFR; literature supported)
16. ins-14 -> daf-2 (secreted; ILP to IGFR; literature supported)
17. ins-15 -> daf-2 (secreted; ILP to IGFR; literature supported)
18. ins-16 -> daf-2 (secreted; ILP to IGFR; literature supported)
19. ins-17 -> daf-2 (secreted; ILP to IGFR; literature supported)
20. ins-19 -> daf-2 (secreted; ILP to IGFR; literature supported)
21. ins-20 -> daf-2 (secreted; ILP to IGFR; literature supported)
22. ins-22 -> daf-2 (secreted; ILP to IGFR; literature supported)
23. ins-24 -> daf-2 (secreted; ILP to IGFR; literature supported)
24. ins-25 -> daf-2 (secreted; ILP to IGFR; literature supported)
25. ins-26 -> daf-2 (secreted; ILP to IGFR; literature supported)
26. ins-27 -> daf-2 (secreted; ILP to IGFR; literature supported)
27. ins-28 -> daf-2 (secreted; ILP to IGFR; literature supported)
28. ins-29 -> daf-2 (secreted; ILP to IGFR; literature supported)
29. ins-30 -> daf-2 (secreted; ILP to IGFR; literature supported)
30. ins-31 -> daf-2 (secreted; ILP to IGFR; literature supported)
31. ins-32 -> daf-2 (secreted; ILP to IGFR; literature supported)
32. ins-33 -> daf-2 (secreted; ILP to IGFR; literature supported)
33. ins-34 -> daf-2 (secreted; ILP to IGFR; literature supported)
34. ins-35 -> daf-2 (secreted; ILP to IGFR; literature supported)
35. ins-36 -> daf-2 (secreted; ILP to IGFR; literature supported)
36. ins-37 -> daf-2 (secreted; ILP to IGFR; literature supported)
37. ins-39 -> daf-2 (secreted; ILP to IGFR; literature supported)

Ligand-side genes: daf-28; ins-1; ins-10; ins-11 (Probable insulin-like peptide gamma-type 1); ins-12; ins-13; ins-14; ins-15; ins-16; ins-17 (Insulin-like peptide 17); ins-18; ins-19; ins-2 (Probable insulin-like peptide beta-type 2); ins-20; ins-22 (Probable insulin-like peptide alpha-type 2); ins-24; ins-25; ins-26; ins-27; ins-28; ins-29; ins-3 (Probable insulin-like peptide beta-type 3); ins-30; ins-31; ins-32; ins-33; ins-34; ins-35; ins-36; ins-37; ins-39; ins-4 (Probable insulin-like peptide beta-type 1); ins-5 (Putative insulin-like peptide beta-type 6); ins-6 (Probable insulin-like peptide beta-type 5); ins-7 (Insulin-like peptide 7); ins-8; ins-9
Receptor genes: daf-2 (Insulin-like receptor)